Reaction: L-alanine-D-glutamate-meso-2,6-diaminoheptanedioate + N-Acetyl-D-glucosamine(anhydrous)N-Acetylmuramic acid = N-Acetyl-D-glucosamine(anhydrous)N-Acetylmuramyl-tripeptide + H2O
Not balanced or not checked.
Compounds:
- L-alanine-D-glutamate-meso-2,6-diaminoheptanedioate (MNXM1107672; seedM:cpd15386)
- N-Acetyl-D-glucosamine(anhydrous)N-Acetylmuramic acid (MNXM3060; biggM:anhgm), C19H29N2O12, charge -1, SMILES CC(=O)NC1=COC(CO)C(OC2OC(CO)C(O)C(O)C2NC(C)=O)C1OC(C)C(=O)[O-]
- N-Acetyl-D-glucosamine(anhydrous)N-Acetylmuramyl-tripeptide (MNXM63489; biggM:anhgm3p), C34H52N6O19, charge -2, SMILES CC(=O)NC1=COC(CO)C(OC2OC(CO)C(O)C(O)C2NC(C)=O)C1OC(C)C(=O)NC(C)C(=O)NC(CCC(=O)[O-])C(=O)NC(CCCC([NH3+])C(=O)[O-])C(=O)[O-]
- H2O (WATER; mnx:WATER), H2O, charge 0, SMILES [H]O[H]

The same reaction in each source database:
- ModelSEED: H2O + N-Acetyl-D-glucosamine(anhydrous)N-Acetylmuramyl-tripeptide = L-alanine-D-glutamate-meso-2,6-diaminoheptanedioate + N-Acetyl-D-glucosamine(anhydrous)N-Acetylmuramic acid

Names: N-Acetyl-D-glucosamine(anhydrous)N-Acetylmuramyl-tripeptide amidase (periplasm); AGM3PApp; N-Acetyl-D-glucosamine(anhydrous)N-Acetylmuramyl-tripeptide amidase; AGM3PA

Source identifiers: ModelSEED rxn08073, ModelSEED rxn29987
MetaNetX MNXR192675
